Relations between molecules in a Homo sapiens pathway from PathBank.
These relations were computed from reaction records, so a cited paper may support only one of the underlying steps.

ANPEP catalyses a step that precedes the step catalysed by GCLC, GCLM [PMID 12675513].
CASP7 catalyses a step that precedes the step catalysed by GCLC, GCLM.
Each of GCLC, GCLM catalyses a step that precedes the step catalysed by GGCT [PMID 7826375, 9675072, 17932939, 18515354]; GSS [PMID 447639, 7646467, 7826375, 8896573, 9675072, 10369661 and 1 more].
GGCT catalyses a step that precedes the step catalysed by GCLC, GCLM [PMID 10515893, 10733484, 12663448, 17932939, 18515354]; OPLAH [PMID 2570694, 9516961, 9751079, 17932939, 18515354, 21651516 and 1 more].
GGT6 catalyses a step that precedes the step catalysed by ANPEP, CASP7; GCLC, GCLM [PMID 9080, 19463, 2573352, 7826375, 8813074, 9675072 and 7 more].
GSS catalyses a step that precedes the step catalysed by GPX1 [PMID 807573, 2501828, 3457020, 5549561, 6816802, 7646467 and 9 more].
GSTO2 catalyses a step that precedes the step catalysed by GGT6.
OPLAH catalyses a step that precedes the step catalysed by GCLC, GCLM [PMID 7826375, 9516961, 9675072, 9751079, 10515893, 10733484 and 3 more].
Each of S-(methyl)glutathione, L-alanine is consumed under control of GGT6.
Each of ATP, L-glutamic acid, L-cysteine is consumed under control of GCLC, GCLM.
glycine is consumed under control of GSS.
hydrogen peroxide is consumed under control of GPX1 [PMID 807573, 3457020, 5549561, 8204670, 8428933, 10833429 and 10 more].
glutathione is consumed under control of GGT6 [PMID 9080, 19463, 2573352, 8813074, 17924658, 18357469 and 2 more]; GPX1 [PMID 10833429, 10919671, 12398934, 12829378, 23152058, 25047527]; GSR, GSTO2.
L-gamma-glutamyl-L-cysteine is consumed under control of GGCT, GSS.
glutathione disulfide is consumed under control of GSR.
5-oxo-L-proline is consumed under control of OPLAH.
bromomethane is consumed under control of GSTO2.
L-cysteinylglycine is consumed under control of ANPEP [PMID 6126478, 12675513]; CASP7.
gamma-Glu-Ala is consumed under control of GGCT [PMID 2570694].
Each of S-(methyl)glutathione, 5-oxo-L-proline is used to produce L-glutamic acid.
Each of ATP, L-glutamic acid, L-cysteine is used to produce ADP, L-gamma-glutamyl-L-cysteine, phosphoric acid.
Each of glycine, glutathione disulfide is used to produce glutathione.
hydrogen peroxide is used to produce glutathione disulfide.
glutathione is used to produce L-cysteinylglycine, S-(methyl)glutathione, gamma-Glu-Ala, glutathione disulfide, hydrogen bromide.
L-alanine is used to produce L-cysteinylglycine [PMID 7892271]; gamma-Glu-Ala.
L-gamma-glutamyl-L-cysteine is used to produce 5-oxo-L-proline, L-cysteine, glutathione.
bromomethane is used to produce S-(methyl)glutathione, hydrogen bromide.
L-cysteinylglycine is used to produce L-cysteine, glycine [PMID 6126478, 12675513].
gamma-Glu-Ala is used to produce 5-oxo-L-proline, L-alanine.
ANPEP controls production of L-cysteine, glycine [PMID 6126478, 12675513].
CASP7 controls production of L-cysteine, glycine.
Each of GCLC, GCLM controls production of ADP, L-gamma-glutamyl-L-cysteine, phosphoric acid.
GGCT controls production of L-alanine [PMID 2570694]; 5-oxo-L-proline, L-cysteine.
GGT6 controls production of L-cysteinylglycine, L-glutamic acid, gamma-Glu-Ala.
GPX1 controls production of glutathione disulfide.
GSR controls production of glutathione [PMID 18638483]; glutathione disulfide.
GSS controls production of glutathione [PMID 18487201].
GSTO2 controls production of S-(methyl)glutathione, hydrogen bromide.
OPLAH controls production of L-glutamic acid.
ATP reacts with L-cysteine, L-glutamic acid.
glycine reacts with L-gamma-glutamyl-L-cysteine.
L-glutamic acid reacts with L-cysteine.
hydrogen peroxide reacts with glutathione [PMID 3619451, 3693360, 9639555, 10833429, 10919671, 12398934 and 5 more].
glutathione reacts with L-alanine, bromomethane.
Found in complexes with one another: GCLC, GCLM [PMID 9675072, 9841880, 14681455, 21657237].

Genes (11): ANPEP, CASP7, GCLC, GCLM, GGCT, GGT6, GPX1, GSR, GSS, GSTO2, OPLAH
Small molecules (17): 5-oxo-L-proline; ADP; ATP; L-alanine; L-cysteine; L-cysteinylglycine; L-gamma-glutamyl-L-cysteine; L-glutamic acid; S-(methyl)glutathione; bromomethane; gamma-Glu-Ala; glutathione; glutathione disulfide; glycine; hydrogen bromide; hydrogen peroxide; phosphoric acid

Pathway: 5-Oxoprolinase Deficiency